JP8 aviation fuel
Mus musculus, Comparative Toxicogenomics Database, MeSH C098607

JP8 aviation fuel results in increased expression of protein:
- Ccl11, Csf1, Ifna, Il10, Il13, Il15, Il18, Il1a, Il22, Il27, Il31, Il6, Il9 (PMID 30517752)
- Cxcl12, Cxcr4 (PMID 19726579)
- Gstm1 (PMID 10959803)

JP8 aviation fuel results in increased activity of protein:
- Nfkb1, Rela (PMID 19095747)
- Cyp1a1 (PMID 11158718)

JP8 aviation fuel results in increased secretion of protein:
- Il10 (PMID 18717520)

JP8 aviation fuel results in increased expression of mRNA:
- Ptgs2 (PMID 17890764)

Interactions in context:
- CAT inhibits the reaction [JP8 aviation fuel results in increased abundance of Reactive Oxygen Species] (PMID 19095747)
- CAT inhibits the reaction [JP8 aviation fuel results in increased expression of PTGS2 mRNA] (PMID 19095747)
- [IL6RA gene mutant form results in increased susceptibility to JP8 aviation fuel] which results in decreased expression of IL10 protein (PMID 31158415)
- [IL6RA gene mutant form results in increased susceptibility to JP8 aviation fuel] which results in increased expression of IL1A protein (PMID 31158415)
- [IL6RA gene mutant form results in increased susceptibility to JP8 aviation fuel] which results in decreased expression of IL4 protein (PMID 31158415)
- IL6 protein affects the susceptibility to JP8 aviation fuel (PMID 22966985)
- IL6RA gene mutant form results in increased susceptibility to JP8 aviation fuel (PMID 31158415)
- Acetylcysteine inhibits the reaction [JP8 aviation fuel results in increased expression of PTGS2 mRNA] (PMID 19095747)
- Ascorbic Acid inhibits the reaction [JP8 aviation fuel results in increased expression of PTGS2 mRNA] (PMID 19095747)
- parthenolide inhibits the reaction [JP8 aviation fuel results in increased expression of PTGS2 mRNA] (PMID 19095747)
- SOD2 inhibits the reaction [JP8 aviation fuel results in increased expression of PTGS2 mRNA] (PMID 19095747)
- Vitamin E inhibits the reaction [JP8 aviation fuel results in increased expression of PTGS2 mRNA] (PMID 19095747)
- Acetylcysteine inhibits the reaction [JP8 aviation fuel results in increased activity of RELA protein] (PMID 19095747)
- parthenolide inhibits the reaction [JP8 aviation fuel results in increased activity of RELA protein] (PMID 19095747)
- SOD2 inhibits the reaction [JP8 aviation fuel results in increased abundance of Reactive Oxygen Species] (PMID 19095747)

Effects on cell and tissue processes:
- [IL6RA gene mutant form results in increased susceptibility to JP8 aviation fuel] which results in decreased gamma-delta T cell differentiation, in Epidermis, Monocytes (PMID 31158415)
- JP8 aviation fuel results in increased neutrophil activation involved in immune response, in Skin, Neutrophils (PMID 30517752)
- [IL6RA gene mutant form results in increased susceptibility to JP8 aviation fuel] which results in increased positive regulation of cellular extravasation, in Epidermis, Macrophages (PMID 31158415)
- [IL6RA gene mutant form results in increased susceptibility to JP8 aviation fuel] which results in increased positive regulation of cellular extravasation, in Epidermis, Monocytes (PMID 31158415)
- JP8 aviation fuel results in increased positive regulation of cytokine production involved in immune response, in Skin (PMID 30517752)
- JP8 aviation fuel results in increased positive regulation of gamma-delta T cell activation involved in immune response, in Skin, T-Lymphocytes (PMID 30517752)
- JP8 aviation fuel results in increased positive regulation of monocyte extravasation, in Skin, Monocytes (PMID 30517752)
- JP8 aviation fuel results in increased positive regulation of neutrophil extravasation, in Skin, Neutrophils (PMID 30517752)
- JP8 aviation fuel results in increased positive regulation of T cell extravasation, in Skin, T-Lymphocytes (PMID 30517752)
